OA-6129 D
KEGG compound C17375

## Properties
* Formula: C20H33N3O8S
* Exact mass: 475.1988
* Mol weight: 475.5563

## Cross-references
* CAS: 85414-25-1
* PubChem: 96023728
* ChEBI: 81042
* KNApSAcK: C00018574
* NIKKAJI: J221.705H
